MNXR169073: reaction in the MetaNetX namespace

Reaction: acetyl-CoA (MNXM1104266) + L-methionine sulfoximine (MNXM1107530) = N-acetyl-L-methionine sulfoximine (MNXM163471) + H(+) (MNXM1) + CoA (MNXM727276)
Mass and charge balanced.
Compounds:
- acetyl-CoA (MNXM1104266; chebi:57288), C23H34N7O17P3S, charge -4, SMILES CC(=O)SCCNC(=O)CCNC(=O)[C@H](O)C(C)(C)COP(=O)([O-])OP(=O)([O-])OC[C@H]1O[C@@H](N2C=NC3=C2N=CN=C3N)[C@H](O)[C@@H]1OP(=O)([O-])[O-]
- L-methionine sulfoximine (MNXM1107530; chebi:87826), C5H12N2O3S, charge 0, SMILES CS(=N)(=O)CC[C@H]([NH3+])C(=O)[O-]
- N-acetyl-L-methionine sulfoximine (MNXM163471; chebi:87827), C7H13N2O4S, charge -1, SMILES CC(=O)N[C@@H](CCS(C)(=N)=O)C(=O)[O-]
- H(+) (MNXM1; mnx:PROTON), H, charge 1, SMILES [H+]
- CoA (MNXM727276; chebi:57287), C21H32N7O16P3S, charge -4, SMILES CC(C)(COP(=O)([O-])OP(=O)([O-])OC[C@H]1O[C@@H](N2C=NC3=C2N=CN=C3N)[C@H](O)[C@@H]1OP(=O)([O-])[O-])[C@@H](O)C(=O)NCCC(=O)NCCS

The same reaction in each source database:
- Rhea 47660: L-methionine sulfoximine + acetyl-CoA = N-acetyl-L-methionine sulfoximine + CoA + H(+)
